Caption: Epitranscriptomic modifications regulate the maturation and downstream targeting of miRNAs. A-to-I editing interferes with Drosha processing, inhibiting the processing of pri-miRNAs to pre-miRNAs (brown arrows). m7G (grey arrows) disrupts the formation of inhibitory G-quadruplexes in the pri-miRNA and facilitates miRNA processing. A group of m7G-capped miRNAs undergo a non-canonical biogenesis pathway, bypassing Drosha processing and being exported by exportin-1. m6A enhances DCGR8 binding to pri-miRNAs to enhance miRNA processing (blue arrows). m5C impairs mRNA/miRNA complex formation, affecting miRNA targeting (purple arrows). Poly-U blocks Dicer cleavage and marks the pre-miRNA for degradation (pink arrows). Poly-U is added to the miRNA-directed cleaved mRNA for 5′ degradation. 2′-O-methyl protects the 3′ end of miRNA from degradation and enhances AGO2 binding, increasing target repression by miRNAs (green arrows).
Paper: The Epitranscriptome in miRNAs: Crosstalk, Detection, and Function in Cancer. Daniel del Valle-Morales, et al. Genes (Basel). 2022 Jul;13(7):1289. PMC9316458, F1
Pathway figure: Epitranscriptome in miRNAs: Crosstalk, Detection, and Function in Cancer
